Organism: Homo sapiens

Complexes listed under this subunit:
[this subunit], JAK3 [PDB; PDB:8exm]
NPHS1, [this subunit] [PDB; PDB:4zrt]
[this subunit] x2 [PDB; PDB:2fjn, PDB:1lqf, PDB:1q6s, PDB:4bjo, PDB:8g67, PDB:1jf7, PDB:8g68, PDB:8g65]

Subunit: PTPN1